A biochemical reaction

Equation
Acetyl-CoA + 2-Deoxystreptamine antibiotic <=> CoA + N3-Acetyl-2-deoxystreptamine antibiotic

Compounds
* CoA (C00010, C21H36N7O16P3S)
* Acetyl-CoA (C00024, C23H38N7O17P3S)
* 2-Deoxystreptamine antibiotic (C03922, C6H12N2O3R2)
* N3-Acetyl-2-deoxystreptamine antibiotic (C04504, C8H14N2O4R2)

Substrate-product pairs
* CoA / Acetyl-CoA (RC00004)
* 2-Deoxystreptamine antibiotic / N3-Acetyl-2-deoxystreptamine antibiotic (RC00166)

The reaction described above: acetyl-CoA:2-deoxystreptamine-antibiotic N3'-acetyltransferase
KEGG reaction R04348

Enzymes
* aminoglycoside 3-N-acetyltransferase (EC 2.3.1.81)

Cross-references
* RHEA: 12668
